Reaction: 2(alpha-D-Mannosyl-6-phosphate)-D-glycerate (MNXM734566) [side 1] = 2(alpha-D-Mannosyl-6-phosphate)-D-glycerate (MNXM734566) [side 2]
Mass and charge balanced. Transport between compartments.
Compounds:
- 2(alpha-D-Mannosyl-6-phosphate)-D-glycerate (MNXM734566; biggM:man6pglyc), C9H15O12P, charge -2, SMILES O=C([O-])C(CO)OC1OC(COP(=O)([O-])O)C(O)C(O)C1O

The same reaction in each source database:
- BiGG: 2(alpha-D-Mannosyl-6-phosphate)-D-glycerate [model boundary] = 2(alpha-D-Mannosyl-6-phosphate)-D-glycerate [extracellular]

Names: EX man6pglyc

Source identifiers: BiGG EX_man6pglyc_e
MetaNetX MNXR156914
